Organism: Vibrio atlanticus (strain LGP32) (Vibrio splendidus (strain Mel32))

Sub-pathway: 1,4-dihydroxy-2-naphthoate from chorismate
Step 2 of 7: 2-succinyl-5-enolpyruvyl-6-hydroxy-3-cyclohexene-1-carboxylate synthase, gene menD (VS_2191), UniProt B7VHY7, EC 2.2.1.9
  isochorismate + 2-oxoglutarate + H(+) = 5-enolpyruvoyl-6-hydroxy-2-succinyl-cyclohex-3-ene-1-carboxylate + CO2 [RHEA:25593]
  Cofactors: Mg(2+), Mn(2+), thiamine diphosphate
  Function: Catalyzes the thiamine diphosphate-dependent decarboxylation of 2-oxoglutarate and the subsequent addition of the resulting succinic semialdehyde-thiamine pyrophosphate anion to isochorismate to yield 2-succinyl-5-enolpyruvyl-6-hydroxy-3-cyclohexene-1-carboxylate (SEPHCHC).
  Evidence for the pathway: by sequence model

Pathway: 1,4-dihydroxy-2-naphthoate biosynthesis (quinol/quinone metabolism) in Vibrio atlanticus (strain LGP32) (Vibrio splendidus (strain Mel32)).
